clathrin-dependent endocytosis (GO:0072583)
Organism: Schizosaccharomyces pombe
Type: Gene Ontology causal activity model
Gene products: SPBC19C2.10, SPBC557.05, acp1, acp2, act1, aly1, aly2, aly3, ank1, any1, any2, apl1, apl3, apm4, aps2, arc1, arc2, arc3, arc4, arc5, arp2, arp3, bbc1, bzz1, cat1, cdc3, cdc42, cdc8, chc1, clc1, dip1, ecm33, ede1, end3, end4, ent1, fim1, gef1, ght5, hob1, hob3, irc6, its3, lsb1, lsb4, lsb5, mug170, myo1, myo52, pal2, pan1, ppk29, ppk30, ppk38, pub1, rcr1, rod1, scd1, shd1, syp1, ubc4, ubi1, vps1, vrp1, wsp1, yap18

Activities in causal order:
1. protein-macromolecule adaptor activity, enabled by end3 [sequence orthology: GO_REF:0000024]
   occurs in: actin cortical patch [GO_REF:0000024]
   part of: actin filament organization (part of clathrin-dependent endocytosis) [GO_REF:0000024]
   is constitutively upstream of step 33 (shd1 protein-macromolecule adaptor activity); step 32 (pan1 protein-macromolecule adaptor activity) [biological aspect of ancestor: GO_REF:0000033]

2. protein serine/threonine kinase activity, enabled by ppk29 [biological aspect of ancestor: GO_REF:0000033]
   occurs in: actin cortical patch [GO_REF:0000024]
   part of: regulation of clathrin-dependent endocytosis [GO_REF:0000024]
   directly positively regulates (+) step 33 (shd1 protein-macromolecule adaptor activity) [author statement supported by traceable reference, biological aspect of ancestor: GO_REF:0000033, PMID 11739778]; step 32 (pan1 protein-macromolecule adaptor activity) [author statement supported by traceable reference: PMID  15711538]

3. protein serine/threonine kinase activity, enabled by ppk30 [biological aspect of ancestor: GO_REF:0000033]
   occurs in: actin cortical patch [GO_REF:0000024]
   part of: regulation of clathrin-dependent endocytosis [GO_REF:0000024]
   directly positively regulates (+) step 33 (shd1 protein-macromolecule adaptor activity) [biological aspect of ancestor: GO_REF:0000033]; step 32 (pan1 protein-macromolecule adaptor activity) [author statement supported by traceable reference: PMID 15711538]

4. protein serine/threonine kinase activity, enabled by ppk38 [biological aspect of ancestor: GO_REF:0000033]
   occurs in: actin cortical patch [GO_REF:0000024]
   part of: regulation of clathrin-dependent endocytosis [GO_REF:0000024]
   directly positively regulates (+) step 33 (shd1 protein-macromolecule adaptor activity) [biological aspect of ancestor: GO_REF:0000033]; step 32 (pan1 protein-macromolecule adaptor activity)

5. ubiquitin-like ligase-substrate adaptor activity, enabled by any1 [experimental: PMID 35300005]
   input: cat1 [PMID 24876389]
   occurs in: plasma membrane [GO_REF:0000111]
   part of: clathrin-dependent endocytosis [PMID 24876389]
   provides input for step 29 (pub1 ubiquitin protein ligase activity) [experimental: PMID 35300005]

6. ubiquitin-like ligase-substrate adaptor activity, enabled by aly3 [experimental: PMID 34028542]
   input: ght5 [PMID 34028542]
   occurs in: plasma membrane [GO_REF:0000033]
   part of: clathrin-dependent endocytosis (part of cellular response to nitrogen starvation) [PMID 34028542]
   provides input for step 29 (pub1 ubiquitin protein ligase activity)

7. ubiquitin-like ligase-substrate adaptor activity, enabled by protein
   input: ecm33 [PMID 24454826]
   occurs in: plasma membrane
   part of: clathrin-dependent endocytosis [PMID 24454826]
   provides input for step 29 (pub1 ubiquitin protein ligase activity)

8. Arp2/3 complex binding, enabled by dip1 [direct assay: PMID 30471998]
   occurs in: actin cortical patch [PMID 21620704]
   part of: Arp2/3 complex-mediated actin nucleation (part of clathrin-dependent endocytosis) [PMID 30471998]
   directly positively regulates (+) step 40 (Arp2/3 protein complex actin binding) [direct assay: PMID 30471998]

9. protein binding, enabled by lsb1 [physical interaction: PMID 26542710]
   occurs in: cell cortex [PMID 25040903]
   part of: Arp2/3 complex-mediated actin nucleation (part of endocytosis)
   directly negatively regulates (-) step 38 (wsp1 Arp2/3 complex binding) [physical interaction: PMID 26542710]

10. protein sequestering activity, enabled by ank1 [experimental: PMID 37531259]
   occurs in: cytoplasm [PMID 37531259]
   part of: clathrin-dependent endocytosis [PMID 37531259]
   directly negatively regulates (-) step 47 (myo1 microfilament motor activity) [experimental: PMID 37531259]

11. ubiquitin-like ligase-substrate adaptor activity, enabled by rcr1 [sequence orthology: GO_REF:0000024]
   occurs in: plasma membrane [GO_REF:0000024]
   part of: clathrin-dependent endocytosis [PMID 32421152]
   provides input for step 29 (pub1 ubiquitin protein ligase activity) [sequence orthology: GO_REF:0000024]

12. cytoskeletal protein-membrane anchor activity, enabled by bzz1 [physical interaction: PMID 21885283]
   occurs in: actin cortical patch [PMID 21885283]
   part of: clathrin-dependent endocytosis [PMID 21885283]
   is constitutively upstream of step 38 (wsp1 Arp2/3 complex binding) [physical interaction: PMID 21885283]

13. membrane bending activity, enabled by SPBC19C2.10 [author statement supported by traceable reference: PMID 33268381]
   occurs in: actin cortical patch [GO_REF:0000111]
   part of: endocytosis [GO_REF:0000024]
   is constitutively upstream of step 45 (vps1 membrane scission GTPase motor activity) [author statement supported by traceable reference: PMID 33268381]

14. guanyl-nucleotide exchange factor activity, enabled by gef1 [direct assay: PMID 12972551]
   occurs in: cell cortex [PMID 24146635]
   part of: clathrin-dependent endocytosis [PMID 30709916]
   directly positively regulates (+) step 16 (cdc42 GTPase activity) [direct assay: PMID 12972551]

15. guanyl-nucleotide exchange factor activity, enabled by scd1 [experimental: PMID 7923372]
   occurs in: cell cortex [PMID 19646873]
   part of: endocytosis [PMID 11042180]
   directly positively regulates (+) step 16 (cdc42 GTPase activity) [experimental: PMID 7923372]

16. GTPase activity, enabled by cdc42 [direct assay: PMID 18793338]
   occurs in: cell cortex [PMID 29930085]
   part of: endocytosis [GO_REF:0000033]
   indirectly positively regulates (+) step 38 (wsp1 Arp2/3 complex binding) [direct assay: PMID 18793338]

17. 1-phosphatidylinositol-3-phosphate 4-kinase activity, enabled by its3 [mutant phenotype: PMID 15249580]
   occurs in: plasma membrane [PMID 10950958, PMID 33172987]
   part of: 1-phosphatidyl-1D-myo-inositol 4,5-bisphosphate biosynthetic process [PMID 29975157]
   is causally upstream of, positive effect (+) step 30 (ede1 protein-macromolecule adaptor activity)

18. ubiquitin-like ligase-substrate adaptor activity, enabled by any2 [sequence orthology: GO_REF:0000024]
   occurs in: plasma membrane [GO_REF:0000111]
   part of: clathrin-dependent endocytosis [GO_REF:0000024]
   provides input for step 29 (pub1 ubiquitin protein ligase activity)

19. ubiquitin-like ligase-substrate adaptor activity, enabled by aly1 [sequence orthology: GO_REF:0000024]
   occurs in: plasma membrane [GO_REF:0000111]
   part of: clathrin-dependent endocytosis [GO_REF:0000024]
   provides input for step 29 (pub1 ubiquitin protein ligase activity) [biological aspect of ancestor: GO_REF:0000033]

20. ubiquitin-like ligase-substrate adaptor activity, enabled by aly2 [sequence orthology: GO_REF:0000024]
   occurs in: plasma membrane [GO_REF:0000111]
   part of: clathrin-dependent endocytosis [GO_REF:0000024]
   provides input for step 29 (pub1 ubiquitin protein ligase activity) [biological aspect of ancestor: GO_REF:0000033]

21. ubiquitin-like ligase-substrate adaptor activity, enabled by SPBC557.05 [sequence orthology: GO_REF:0000024]
   occurs in: plasma membrane [GO_REF:0000033]
   part of: clathrin-dependent endocytosis [GO_REF:0000024]
   provides input for step 29 (pub1 ubiquitin protein ligase activity) [biological aspect of ancestor: GO_REF:0000033]

22. ubiquitin-like ligase-substrate adaptor activity, enabled by mug170 [sequence orthology: GO_REF:0000024]
   occurs in: plasma membrane [GO_REF:0000033]
   part of: clathrin-dependent endocytosis [GO_REF:0000024]
   provides input for step 29 (pub1 ubiquitin protein ligase activity) [biological aspect of ancestor: GO_REF:0000033]

23. ubiquitin-like ligase-substrate adaptor activity, enabled by rod1 [sequence orthology: GO_REF:0000024]
   occurs in: plasma membrane [GO_REF:0000033]
   part of: clathrin-dependent endocytosis [GO_REF:0000024]
   provides input for step 29 (pub1 ubiquitin protein ligase activity) [biological aspect of ancestor: GO_REF:0000033]

24. protein-macromolecule adaptor activity, enabled by irc6 [biological aspect of ancestor: GO_REF:0000033]
   part of: clathrin-dependent endocytosis [GO_REF:0000024]
   is constitutively upstream of step 52 (clathrin complex structural molecule activity) [biological aspect of ancestor: GO_REF:0000033]

25. protein-macromolecule adaptor activity, enabled by lsb5 [curator inference: GO_REF:0000111]
   part of: clathrin-dependent endocytosis [GO_REF:0000043]
   is constitutively upstream of step 35 (vrp1 protein-macromolecule adaptor activity) [curator inference: GO_REF:0000111]

26. activity of pal2 [no data found: GO_REF:0000015]
   part of: clathrin-dependent endocytosis [PMID 33575760]
   is constitutively upstream of step 53 (end4 cytoskeletal protein-membrane anchor activity) [no data found: GO_REF:0000015]

27. protein tag activity, enabled by ubi1 [biological aspect of ancestor: GO_REF:0000033]
   part of: clathrin-dependent endocytosis [PMID 15615784]
   provides input for step 28 (ubc4 ubiquitin conjugating enzyme activity) [biological aspect of ancestor: GO_REF:0000033]

28. ubiquitin conjugating enzyme activity, enabled by ubc4 [direct assay, evidence, mutant phenotype: GO_REF:0000003, PMID 12724408, PMID 21324894, PMID 25165823, PMID 25918164, PMID 28552615, PMID 9154838]
   part of: clathrin-dependent endocytosis [PMID 24454826]
   provides input for step 29 (pub1 ubiquitin protein ligase activity) [biological aspect of ancestor, direct assay, evidence, mutant phenotype: GO_REF:0000003, GO_REF:0000033, PMID 12724408, PMID 21324894, PMID 25165823, PMID 25918164, PMID 28552615, PMID 9154838]

29. ubiquitin protein ligase activity, enabled by pub1 [direct assay, mutant phenotype: PMID 22194353, PMID 24876389]
   input: any1 [PMID 24876389]
   occurs in: cell cortex [GO_REF:0000111]
   part of: clathrin-dependent endocytosis [PMID 24876389]
   is constitutively upstream of step 30 (ede1 protein-macromolecule adaptor activity) [direct assay, mutant phenotype: PMID 22194353, PMID 24876389]

30. protein-macromolecule adaptor activity, enabled by ede1 [biological aspect of ancestor: GO_REF:0000033]
   occurs in: actin cortical patch [GO_REF:0000024]
   part of: clathrin-dependent endocytosis [GO_REF:0000024]
   is constitutively upstream of step 31 (syp1 protein-macromolecule adaptor activity) [biological aspect of ancestor: GO_REF:0000033]

31. protein-macromolecule adaptor activity, enabled by syp1 [author statement supported by traceable reference: PMID 39316607]
   occurs in: actin cortical patch [PMID 21885283]
   part of: clathrin-dependent endocytosis [GO_REF:0000024]
   is constitutively upstream of step 50 (yap18 protein-macromolecule adaptor activity) [author statement supported by traceable reference: PMID 39316607]; step 32 (pan1 protein-macromolecule adaptor activity) [author statement supported by traceable reference: PMID 39316607]

32. protein-macromolecule adaptor activity, enabled by pan1 [biological aspect of ancestor: GO_REF:0000033]
   occurs in: actin cortical patch [PMID 20587778]
   part of: clathrin-dependent endocytosis [GO_REF:0000033]
   is constitutively upstream of step 49 (ent1 cytoskeletal protein-membrane anchor activity) [biological aspect of ancestor: GO_REF:0000033]; step 33 (shd1 protein-macromolecule adaptor activity) [biological aspect of ancestor: GO_REF:0000033]

33. protein-macromolecule adaptor activity, enabled by shd1 [evidence: GO_REF:0000002]
   occurs in: actin cortical patch [PMID 21620704]
   part of: clathrin-dependent endocytosis [GO_REF:0000024]
   is constitutively upstream of step 38 (wsp1 Arp2/3 complex binding) [evidence: GO_REF:0000002]; step 35 (vrp1 protein-macromolecule adaptor activity) [author statement supported by traceable reference: PMID 12814545]; step 34 (bbc1 activity) [evidence: GO_REF:0000002]

34. activity of bbc1 [no data found: GO_REF:0000015]
   occurs in: actin cortical patch [GO_REF:0000024]
   part of: actin cytoskeleton organization [GO_REF:0000024]
   is causally upstream of, negative effect (-) step 38 (wsp1 Arp2/3 complex binding) [no data found: GO_REF:0000015]

35. protein-macromolecule adaptor activity, enabled by vrp1
   occurs in: actin cortical patch [PMID 12939254]
   part of: Arp2/3 complex-mediated actin nucleation (part of clathrin-dependent endocytosis) [PMID 16087707]
   is constitutively upstream of step 40 (Arp2/3 protein complex actin binding); step 38 (wsp1 Arp2/3 complex binding); step 36 (act1 structural constituent of cytoskeleton)

36. structural constituent of cytoskeleton, enabled by act1 [author statement without traceable support: GO_REF:0000051]
   part of: clathrin-dependent endocytosis [PMID 16141239]
   provides input for step 40 (Arp2/3 protein complex actin binding) [author statement without traceable support: GO_REF:0000051]; step 37 (cdc3 actin monomer binding) [author statement without traceable support: GO_REF:0000051]

37. actin monomer binding, enabled by cdc3 [biological aspect of ancestor, direct assay: GO_REF:0000033, PMID 11294914]
   occurs in: actin cortical patch [PMID 8978670]
   part of: actin filament polymerization [PMID 19028693, PMID 24127216]

38. Arp2/3 complex binding, enabled by wsp1 [direct assay: PMID 16087707, PMID 18165685, PMID 21676862]
   occurs in: actin cortical patch [PMID 15615784, PMID 16087707, PMID 20587778, PMID 21620704]
   part of: Arp2/3 complex-mediated actin nucleation (part of clathrin-dependent endocytosis) [PMID 21676862]
   is constitutively upstream of step 40 (Arp2/3 protein complex actin binding) [direct assay: PMID 16087707, PMID 18165685, PMID 21676862]; step 39 (lsb4 activity) [direct assay: PMID 16087707, PMID 18165685, PMID 21676862]

39. activity of lsb4 [no data found: GO_REF:0000015]
   occurs in: actin cortical patch [GO_REF:0000024]
   part of: actin filament organization (part of clathrin-dependent endocytosis) [GO_REF:0000024]

40. actin binding, enabled by Arp2/3 protein complex (made of arc1, arc2, arc3, arc4, arc5, arp2, arp3)
   occurs in: actin cortical patch [GO_REF:0000111]
   part of: Arp2/3 complex-mediated actin nucleation (part of clathrin-dependent endocytosis) [GO_REF:0000111]
   directly positively regulates (+) step 41 (filamentous actin structural constituent of cytoskeleton)

41. structural constituent of cytoskeleton, enabled by filamentous actin
   occurs in: actin cortical patch [GO_REF:0000111]
   part of: clathrin-dependent endocytosis [GO_REF:0000111]
   provides input for step 47 (myo1 microfilament motor activity); step 46 (myo52 microfilament motor activity); step 48 (F-actin capping protein complex actin filament binding); step 42 (fim1 actin filament binding); step 43 (cdc8 actin lateral binding)

42. actin filament binding, enabled by fim1 [direct assay: PMID 11694585, PMID 20705466, PMID 20705471]
   occurs in: actin cortical patch [PMID 11294907, PMID 11694585, PMID 20587778]
   part of: actin cortical patch organization (part of clathrin-dependent endocytosis) [PMID 21642440]
   indirectly negatively regulates (-) step 43 (cdc8 actin lateral binding) [direct assay: PMID 11694585, PMID 20705466, PMID 20705471]

43. actin lateral binding, enabled by cdc8 [direct assay: PMID 17452625]
   occurs in: actin cortical patch [PMID 1436080]
   part of: actin cortical patch organization [PMID 11231572, PMID 8834798]
   indirectly negatively regulates (-) step 47 (myo1 microfilament motor activity) [direct assay: PMID 17452625]; step 46 (myo52 microfilament motor activity) [direct assay: PMID 17452625]
   is constitutively upstream of step 44 (Rvs161p-Rvs167p complex protein-membrane adaptor activity) [direct assay: PMID 17452625]

44. protein-membrane adaptor activity, enabled by Rvs161p-Rvs167p complex (made of hob1, hob3) [match to sequence model: GO_REF:???]
   occurs in: actin cortical patch [PMID 15615784]
   part of: clathrin-dependent endocytosis [GO_REF:0000111]
   is constitutively upstream of step 45 (vps1 membrane scission GTPase motor activity) [match to sequence model: GO_REF:???]

45. membrane scission GTPase motor activity, enabled by vps1 [author statement supported by traceable reference: PMID 19643199]
   occurs in: cytoplasm [GO_REF:0000033, PMID 16823372]
   part of: clathrin-dependent endocytosis [GO_REF:0000024]

46. microfilament motor activity, enabled by myo52 [direct assay: PMID 20705471]
   occurs in: actin cortical patch [PMID 23051734]
   part of: clathrin-dependent endocytosis [GO_REF:0000111]

47. microfilament motor activity, enabled by myo1 [direct assay: PMID 20705471]
   occurs in: actin cortical patch [PMID 11076964]
   part of: clathrin-dependent endocytosis [PMID 18346214]

48. actin filament binding, enabled by F-actin capping protein complex (made of acp1, acp2)
   occurs in: actin cortical patch [PMID 16866873]
   part of: actin cortical patch assembly [PMID 15743909]

49. cytoskeletal protein-membrane anchor activity, enabled by ent1 [author statement supported by traceable reference: PMID 37831774]
   occurs in: plasma membrane [GO_REF:0000033]
   part of: clathrin-mediated membrane bending (part of clathrin-dependent endocytosis) [PMID 37531259]
   is constitutively upstream of step 52 (clathrin complex structural molecule activity) [author statement supported by traceable reference: PMID 37831774]

50. protein-macromolecule adaptor activity, enabled by yap18 [author statement supported by traceable reference: PMID 39316607]
   occurs in: clathrin-coated vesicle [GO_REF:0000002, GO_REF:0000033]
   part of: vesicle budding from membrane (part of clathrin-dependent endocytosis) [GO_REF:0000033]
   is constitutively upstream of step 51 (AP-2 adaptor complex clathrin-cargo adaptor activity) [author statement supported by traceable reference: PMID 39316607]

51. clathrin-cargo adaptor activity, enabled by AP-2 adaptor complex (made of apl1, apl3, apm4, aps2) [curator inference: GO_REF:0000111]
   occurs in: plasma membrane [GO_REF:0000111]
   part of: clathrin-dependent endocytosis [GO_REF:0000111]
   provides input for step 52 (clathrin complex structural molecule activity) [curator inference: GO_REF:0000111]

52. structural molecule activity, enabled by clathrin complex (made of chc1, clc1) [sequence orthology: GO_REF:0000024]
   occurs in: plasma membrane [GO_REF:0000024]
   part of: clathrin-dependent endocytosis [GO_REF:0000111]
   is constitutively upstream of step 53 (end4 cytoskeletal protein-membrane anchor activity) [sequence orthology: GO_REF:0000024]

53. cytoskeletal protein-membrane anchor activity, enabled by end4 [experimental: PMID 37831774]
   occurs in: actin cortical patch [GO_REF:0000033, PMID 20587778]
   part of: clathrin-mediated membrane bending (part of clathrin-dependent endocytosis) [PMID 37831774]